NSMF (Homo sapiens): relations recorded in Comparative Toxicogenomics Database

NSMF is affected by 17beta-estradiol [PMID 31614463]; 2,3,7,8-tetrachlorodibenzodioxine [PMID 29704546]; Arsenic [PMID 25304211]; CH-223191 [PMID 29704546]; aflatoxin B1 [PMID 27153756]; aristolochic acid A [PMID 33212167]; benzo[a]pyrene [PMID 15034205, 22228805, 27901495, 30453624]; bisphenol A [PMID 25181051, 30903817]; carcinogenic agent [PMID 22269147]; cisplatin [PMID 27594783]; cyclosporin A [PMID 27989131]; diallyl trisulfide [PMID 34995734]; doxorubicin [PMID 29803840]; paracetamol [PMID 29067470, 33387578]; quercetin [PMID 21632981]; valproic acid [PMID 23179753, 29154799].